EC 6.5.1.1: DNA ligase (ATP)

Reaction catalysed:
- ATP + (deoxyribonucleotide)n-3'-hydroxyl + 5'-phospho-(deoxyribonucleotide)m = (deoxyribonucleotide)n+m + AMP + diphosphate
Other names: DNA joinase; DNA repair enzyme; polydeoxyribonucleotide synthase (ATP); polynucleotide ligase (ATP); sealase
Comments:
- The enzyme catalyzes the ligation of DNA strands with 3'-hydroxyl and 5'-phosphate termini, forming a phosphodiester and sealing certain types of single-strand breaks in duplex DNA.
- Catalysis occurs by a three-step mechanism, starting with the activation of the enzyme by ATP, forming a phosphoramide bond between adenylate and a lysine residue.
- The adenylate group is then transferred to the 5'-phosphate terminus of the substrate, forming the capped structure 5'-(5'-diphosphoadenosine)-[DNA].
- Finally, the enzyme catalyzes a nucleophilic attack of the 3'-OH terminus on the capped terminus, which results in formation of the phosphodiester bond and release of the adenylate.
- RNA can also act as substrate, to some extent. cf. EC 6.5.1.2, EC 6.5.1.6 and EC 6.5.1.7.
Class: Ligases (EC 6.-.-.-) > Forming phosphoric ester bonds (EC 6.5.-.-) > Forming phosphoric ester bonds (EC 6.5.1.-)
Cofactors recorded on its proteins: Mg(2+) (149), a divalent metal cation (12), Mn(2+) (8), Ca(2+) (1)

Swiss-Prot proteins (186 in 161 organisms):
- Acidianus ambivalens (Desulfurolobus ambivalens): lig (Q02093)
- African swine fever virus (isolate Pig/Kenya/KEN-50/1950) (ASFV): Ken-112 (P0C992)
- African swine fever virus (isolate Tick/Malawi/Lil 20-1/1983) (ASFV): LIG (P26813)
- African swine fever virus (isolate Tick/South Africa/Pretoriuskop Pr4/1996) (ASFV): Pret-112 (P0C990)
- African swine fever virus (isolate Warthog/Namibia/Wart80/1980) (ASFV): War-110 (P0C991)
- African swine fever virus (strain Badajoz 1971 Vero-adapted) (Ba71V) (ASFV): LIG (P35970)
- Anaeromyxobacter dehalogenans (strain 2CP-C): lig (Q2IH69)
- Anaeromyxobacter dehalogenans (strain ATCC BAA-258 / DSM 21875 / 2CP-1): lig (B8JBM1)
- Anaeromyxobacter sp. (strain Fw109-5): lig (A7HID3)
- Anaeromyxobacter sp. (strain K): lig (B4UIS1)
- Aquifex aeolicus (strain VF5): lig (O67398)
- Arabidopsis thaliana (Mouse-ear cress): LIG1 (Q42572), LIG4 (Q9LL84), LIG6 (F4HPZ9)
- Archaeoglobus fulgidus (strain ATCC 49558 / DSM 4304 / JCM 9628 / NBRC 100126 / VC-16): lig (O29632)
- Aspergillus fumigatus (strain ATCC MYA-4609 / CBS 101355 / FGSC A1100 / Af293) (Neosartorya fumigata): lig4 (Q4WVG8)
- Aspergillus nidulans (strain FGSC A4 / ATCC 38163 / CBS 112.46 / NRRL 194 / M139) (Emericella nidulans): lig4 (Q5BH83)
- Aspergillus oryzae (strain ATCC 42149 / RIB 40) (Yellow koji mold): lig4 (Q2U6A1)
- Bacillus subtilis (strain 168): ligd (O34398)
- Bdellovibrio phage phiMH2K (Bacteriophage phiMH2K): ORF4 (Q9G050)
- Beutenbergia cavernae (strain ATCC BAA-8 / DSM 12333 / CCUG 43141 / JCM 11478 / NBRC 16432 / NCIMB 13614 / HKI 0122): lig (C5BW79)
- Caenorhabditis elegans: lig-1 (Q27474)
- Caldivirga maquilingensis (strain ATCC 700844 / DSM 13496 / JCM 10307 / IC-167): lig (A8MDU6)
- Candida albicans (strain SC5314 / ATCC MYA-2876) (Yeast): LIG4 (P52496)
- Candida glabrata (strain ATCC 2001 / BCRC 20586 / JCM 3761 / NBRC 0622 / NRRL Y-65 / CBS 138) (Yeast) (Nakaseomyces glabratus): LIG4 (Q6FVD8)
- Cenarchaeum symbiosum (strain A): lig (A0RWD6)
- Chlamydia phage 1 (Bacteriophage Chp1): ORF4 (P19189)
- Coccidioides immitis (strain RS) (Valley fever fungus): LIG4 (Q1DKE7)
- Coprinopsis cinerea (Inky cap fungus) (Hormographiella aspergillata): LIG4 (Q7Z7W5)
- Coprinopsis cinerea (strain Okayama-7 / 130 / ATCC MYA-4618 / FGSC 9003) (Inky cap fungus) (Hormographiella aspergillata): LIG4 (A8N936)
- Cricetulus griseus (Chinese hamster) (Cricetulus barabensis griseus): LIG4 (G3GTP0)
- Cryptococcus deneoformans (strain B-3501A) (Cryptococcus neoformans var. neoformans serotype D): LIG4 (P0CN09)
- Cryptococcus deneoformans (strain JEC21 / ATCC MYA-565) (Cryptococcus neoformans var. neoformans serotype D): LIG4 (P0CN08)
- Dictyoglomus thermophilum (strain ATCC 35947 / DSM 3960 / H-6-12): lig (B5YD88)
- Dictyoglomus turgidum (strain DSM 6724 / Z-1310): lig (B8DZX8)
- Dictyostelium discoideum (Social amoeba): lig1 (Q869E1), lig3 (Q54QM4), lig4 (Q54CR9)
- Drosophila melanogaster (Fruit fly): DNAlig1 (Q9W1H4)
- Enterobacteria phage I2-2 (Bacteriophage I2-2): II (P15419)
- Enterobacteria phage M13 (Bacteriophage M13): II (P69547)
- Enterobacteria phage T3 (Bacteriophage T3): 1.3 (P07717)
- Enterobacteria phage T4 (Bacteriophage T4): 30 (P00970)
- Enterobacteria phage T6 (Bacteriophage T6): 30 (P19088)
- Enterobacteria phage f1 (Bacteriophage f1): II (P69546)
- Enterobacteria phage fd (Bacteriophage fd): II (P69545)
- Enterobacteria phage phiX174 (Isolate Sanger) (Bacteriophage phi-X174): A (P03631)
- Eremothecium gossypii (strain ATCC 10895 / CBS 109.51 / FGSC 9923 / NRRL Y-1056) (Yeast) (Ashbya gossypii): LIG4 (Q75CA4)
- Escherichia phage If1 (Bacteriophage If1): II (O80302)
- Escherichia phage T7 (Bacteriophage T7): 1.3 (P00969)
- Fowlpox virus (strain NVSL) (FPV): LIG (Q67480)
- Gallus gallus (Chicken): LIG4 (Q90YB1)
- Haemophilus influenzae (strain ATCC 51907 / DSM 11121 / KW20 / Rd): ligA (P44121)
- Haloarcula marismortui (strain ATCC 43049 / DSM 3752 / JCM 8966 / VKM B-1809) (Halobacterium marismortui): lig (Q5V4R0)
- Halobacterium salinarum (strain ATCC 29341 / DSM 671 / R1): lig (B0R4C9)
- Halobacterium salinarum (strain ATCC 700922 / JCM 11081 / NRC-1) (Halobacterium halobium): lig (Q9HR35)
- Haloferax volcanii (strain ATCC 29605 / DSM 3757 / JCM 8879 / NBRC 14742 / NCIMB 2012 / VKM B-1768 / DS2) (Halobacterium volcanii): lig (D4GYZ4)
- Haloquadratum walsbyi (strain DSM 16790 / HBSQ001): lig1 (Q18HT7), lig2 (Q18GX5)
- Halorubrum lacusprofundi (strain ATCC 49239 / DSM 5036 / JCM 8891 / ACAM 34): lig (B9LUZ9)
- Homo sapiens (Human): LIG1 (P18858), LIG3 (P49916), LIG4 (P49917)
- Ignicoccus hospitalis (strain KIN4/I / DSM 18386 / JCM 14125): lig (A8AB20)
- Kineococcus radiotolerans (strain ATCC BAA-149 / DSM 14245 / SRS30216): lig (A6WG40)
- Kluyveromyces lactis (strain ATCC 8585 / CBS 2359 / DSM 70799 / NBRC 1267 / NRRL Y-1140 / WM37) (Yeast) (Candida sphaerica): LIG4 (Q6CSH0)
- Korarchaeum cryptofilum (strain OPF8): lig1 (B1L3K8), lig2 (B1L3V2)
- Koribacter versatilis (strain Ellin345): lig (Q1II25)
- Lymantria dispar multicapsid nuclear polyhedrosis virus (LdMNPV): LIG (Q9YMV2)
- Metallosphaera sedula (strain ATCC 51363 / DSM 5348 / JCM 9185 / NBRC 15509 / TH2): lig (A4YD25)
- Methanobrevibacter smithii (strain ATCC 35061 / DSM 861 / OCM 144 / PS): lig (A5UKX2)
- Methanocaldococcus jannaschii (strain ATCC 43067 / DSM 2661 / JAL-1 / JCM 10045 / NBRC 100440) (Methanococcus jannaschii): lig (Q57635)
- Methanocella arvoryzae (strain DSM 22066 / NBRC 105507 / MRE50): lig (Q0W0X1)
- Methanococcoides burtonii (strain DSM 6242 / NBRC 107633 / OCM 468 / ACE-M): lig (Q12X08)
- Methanococcus aeolicus (strain ATCC BAA-1280 / DSM 17508 / OCM 812 / Nankai-3): lig (A6UVC4)
- Methanococcus maripaludis (strain C5 / ATCC BAA-1333): lig (A4FY19)
- Methanococcus maripaludis (strain C6 / ATCC BAA-1332): lig (A9AAX4)
- Methanococcus maripaludis (strain C7 / ATCC BAA-1331): lig (A6VFQ9)
- Methanococcus maripaludis (strain DSM 14266 / JCM 13030 / NBRC 101832 / S2 / LL): lig (Q6LYM1)
- Methanococcus vannielii (strain ATCC 35089 / DSM 1224 / JCM 13029 / OCM 148 / SB): lig (A6UNY0)
- Methanocorpusculum labreanum (strain ATCC 43576 / DSM 4855 / Z): lig (A2SR38)
- Methanoculleus marisnigri (strain ATCC 35101 / DSM 1498 / JR1): lig (A3CWP1)
- Methanopyrus kandleri (strain AV19 / DSM 6324 / JCM 9639 / NBRC 100938): lig (Q8TWN3)
- Methanoregula boonei (strain DSM 21154 / JCM 14090 / 6A8): lig (A7IAA9)
- Methanosarcina acetivorans (strain ATCC 35395 / DSM 2834 / JCM 12185 / C2A): lig1 (Q8TSR7), lig2 (Q8TMT1)
- Methanosarcina barkeri (strain Fusaro / DSM 804): lig1 (Q46C04), lig2 (Q46BA3)
- Methanosarcina mazei (strain ATCC BAA-159 / DSM 3647 / Goe1 / Go1 / JCM 11833 / OCM 88) (Methanosarcina frisia): lig1 (Q8PVR7), lig2 (Q8PTK1)
- Methanosphaera stadtmanae (strain ATCC 43021 / DSM 3091 / JCM 11832 / MCB-3): lig (Q2NHF9)
- Methanosphaerula palustris (strain ATCC BAA-1556 / DSM 19958 / E1-9c): lig (B8GGB8)
- Methanospirillum hungatei JF-1 (strain ATCC 27890 / DSM 864 / NBRC 100397 / JF-1): lig (Q2FTH4)
- Methanothermobacter thermautotrophicus (Methanobacterium thermoformicicum): lig (P54875)
- Methanothermobacter thermautotrophicus (strain ATCC 29096 / DSM 1053 / JCM 10044 / NBRC 100330 / Delta H) (Methanobacterium thermoautotrophicum): lig (Q50566)
- Methanothrix thermoacetophila (strain DSM 6194 / JCM 14653 / NBRC 101360 / PT) (Methanosaeta thermophila): lig (A0B7F9)
- Monkeypox virus (MPXV): OPG180 (A0A7H0DNE6)
- Mus musculus (Mouse): Lig1 (P37913), Lig3 (P97386), Lig4 (Q8BTF7)
- Mycobacterium avium (strain 104): lig (A0QJL0)
- Mycobacterium bovis (strain ATCC BAA-935 / AF2122/97): lig (Q7TTR7), ligD (P59971)
- Mycobacterium bovis (strain BCG / Pasteur 1173P2): lig (A1KN60)
- Mycobacterium bovis (strain BCG / Tokyo 172 / ATCC 35737 / TMC 1019): lig (C1AGI1)
- Mycobacterium marinum (strain ATCC BAA-535 / M): lig (B2HHE1)
- Mycobacterium sp. (strain JLS): lig (A3PXE2)
- Mycobacterium sp. (strain KMS): lig (A1UDY9)
- Mycobacterium sp. (strain MCS): lig (Q1BB26)
- Mycobacterium tuberculosis (strain ATCC 25177 / H37Ra): lig (A5U776)
- Mycobacterium tuberculosis (strain ATCC 25618 / H37Rv): ligB (P9WNV5), ligC (L0TDE1), ligD (P9WNV3)
- Mycobacterium tuberculosis (strain CDC 1551 / Oshkosh): ligB (P9WNV4), ligD (P9WNV2)
- Mycobacterium ulcerans (strain Agy99): lig (A0PTC0)
- Mycolicibacterium gilvum (strain PYR-GCK) (Mycobacterium gilvum (strain PYR-GCK)): lig (A4TDS2)
- Mycolicibacterium paratuberculosis (strain ATCC BAA-968 / K-10) (Mycobacterium paratuberculosis): lig (Q73V97)
- Mycolicibacterium smegmatis (strain ATCC 700084 / mc(2)155) (Mycobacterium smegmatis): ligB (A0QUP1), ligC (A0R5T2), ligC2 (A0R5T3), ligD (A0R3R7)
- Mycolicibacterium vanbaalenii (strain DSM 7251 / JCM 13017 / BCRC 16820 / KCTC 9966 / NRRL B-24157 / PYR-1) (Mycobacterium vanbaalenii): lig (A1T6P2)
- Nanoarchaeum equitans (strain Kin4-M): lig (Q74M64)
- Natronomonas pharaonis (strain ATCC 35678 / DSM 2160 / CIP 103997 / JCM 8858 / NBRC 14720 / NCIMB 2260 / Gabara) (Halobacterium pharaonis): lig (Q3IPX0)
- Neurospora crassa (strain ATCC 24698 / 74-OR23-1A / CBS 708.71 / DSM 1257 / FGSC 987): mus-53 (Q7SB49)
- Nitrosopumilus maritimus (strain SCM1): lig (A9A3K1)
- Nocardia farcinica (strain IFM 10152): lig (Q5YNY7)
- Nocardioides sp. (strain ATCC BAA-499 / JS614): lig (A1SKL2)
- Opitutus terrae (strain DSM 11246 / JCM 15787 / PB90-1): lig (B1ZZL9)
- Oryza sativa subsp. japonica (Rice): LIG4 (Q7X7E9)
- Parastagonospora nodorum (strain SN15 / ATCC MYA-4574 / FGSC 10173) (Glume blotch fungus) (Phaeosphaeria nodorum): LIG4 (Q0UCI9)
- Persephonella marina (strain DSM 14350 / EX-H1): lig (C0QSL7)
- Picrophilus torridus (strain ATCC 700027 / DSM 9790 / JCM 10055 / NBRC 100828 / KAW 2/3): lig (Q6L195)
- Pongo abelii (Sumatran orangutan) (Pongo pygmaeus abelii): LIG4 (Q5R6L3)
- Pseudarthrobacter chlorophenolicus (strain ATCC 700700 / DSM 12829 / CIP 107037 / JCM 12360 / KCTC 9906 / NCIMB 13794 / A6) (Arthrobacter chlorophenolicus): lig (B8HCE1)
- Pseudomonas aeruginosa (strain ATCC 15692 / DSM 22644 / CIP 104116 / JCM 14847 / LMG 12228 / 1C / PRS 101 / PAO1): ligD (Q9I1X7)
- Pseudomonas phage Pf3 (Bacteriophage Pf3): II (P03627)
- Pyrobaculum aerophilum (strain ATCC 51768 / DSM 7523 / JCM 9630 / CIP 104966 / NBRC 100827 / IM2): lig (O93723)
- Pyrobaculum arsenaticum (strain DSM 13514 / JCM 11321 / PZ6): lig (A4WH24)
- Pyrobaculum calidifontis (strain DSM 21063 / JCM 11548 / VA1): lig (A3MS62)
- Pyrobaculum islandicum (strain DSM 4184 / JCM 9189 / GEO3): lig (A1RTK4)
- Pyrobaculum neutrophilum (strain DSM 2338 / JCM 9278 / NBRC 100436 / V24Sta) (Thermoproteus neutrophilus): lig (B1YA52)
- Pyrococcus abyssi: lig (P0CL74)
- Pyrococcus abyssi (strain GE5 / Orsay): lig (P0CL75), rep75 (O54003)
- Pyrococcus furiosus (strain ATCC 43587 / DSM 3638 / JCM 8422 / Vc1): lig (P56709)
- Pyrococcus horikoshii (strain ATCC 700860 / DSM 12428 / JCM 9974 / NBRC 100139 / OT-3): lig (O59288)
- Rattus norvegicus (Rat): Lig1 (Q9JHY8)
- Rhodococcus jostii (strain RHA1): lig (Q0SG75)
- Rhodococcus opacus (strain B4): lig (C1AX87)
- Saccharolobus islandicus (strain L.S.2.15 / Lassen #1) (Sulfolobus islandicus): lig (C3MJ14)
- Saccharolobus islandicus (strain M.14.25 / Kamchatka #1) (Sulfolobus islandicus): lig (C3MYD2)
- Saccharolobus islandicus (strain M.16.27) (Sulfolobus islandicus): lig (C3MZR1)
- Saccharolobus islandicus (strain M.16.4 / Kamchatka #3) (Sulfolobus islandicus): lig (C4KIZ2)
- Saccharolobus islandicus (strain Y.G.57.14 / Yellowstone #1) (Sulfolobus islandicus): lig (C3N834)
- Saccharolobus islandicus (strain Y.N.15.51 / Yellowstone #2) (Sulfolobus islandicus): lig (C3NF77)
- Saccharolobus shibatae (strain ATCC 51178 / DSM 5389 / JCM 8931 / NBRC 15437 / B12) (Sulfolobus shibatae): lig (Q9P9K9)
- Saccharolobus solfataricus (strain ATCC 35092 / DSM 1617 / JCM 11322 / P2) (Sulfolobus solfataricus): lig (Q980T8)
- Saccharomyces cerevisiae (strain ATCC 204508 / S288c) (Baker's yeast): CDC9 (P04819), DNL4 (Q08387)
- Saccharopolyspora erythraea (strain ATCC 11635 / DSM 40517 / JCM 4748 / NBRC 13426 / NCIMB 8594 / NRRL 2338): lig (A4F870)
- Salmonella phage IKe (Bacteriophage IKe): II (P03660)
- Schizosaccharomyces pombe (strain 972 / ATCC 24843) (Fission yeast): cdc17 (P12000), adl1 (Q9C1W9), lig4 (O74833)
- Sorangium cellulosum (strain So ce56) (Polyangium cellulosum (strain So ce56)): lig (A9GU24)
- Spiroplasma virus 4 (SpV4): ORF2 (P11334)
- Streptomyces avermitilis (strain ATCC 31267 / DSM 46492 / JCM 5070 / NBRC 14893 / NCIMB 12804 / NRRL 8165 / MA-4680): lig (Q826P6)
- Streptomyces coelicolor (strain ATCC BAA-471 / A3(2) / M145): lig (Q9FCB1)
- Streptomyces griseus subsp. griseus (strain JCM 4626 / CBS 651.72 / NBRC 13350 / KCC S-0626 / ISP 5235): lig (B1W5J2)
- Sulfolobus acidocaldarius (strain ATCC 33909 / DSM 639 / JCM 8929 / NBRC 15157 / NCIMB 11770): lig (Q4JAM1)
- Sulfurisphaera tokodaii (strain DSM 16993 / JCM 10545 / NBRC 100140 / 7) (Sulfolobus tokodaii): lig (Q976G4)
- Thermofilum pendens (strain DSM 2475 / Hrk 5): lig1 (A1RXA6), lig2 (A1RY72)
- Thermoplasma acidophilum (strain ATCC 25905 / DSM 1728 / JCM 9062 / NBRC 15155 / AMRC-C165): lig (Q9HJ26)
- Thermoplasma volcanium (strain ATCC 51530 / DSM 4299 / JCM 9571 / NBRC 15438 / GSS1): lig (Q979A1)
- Vaccinia virus (strain Ankara) (VACV): OPG180 (O57250)
- Vaccinia virus (strain Copenhagen) (VACV): OPG180 (P20492)
- Vaccinia virus (strain Western Reserve) (VACV) (Vaccinia virus (strain WR)): OPG180 (P16272)
- Variola virus: OPG180 (P0DOO4)
- Variola virus (isolate Human/India/Ind3/1967) (VARV) (Smallpox virus): OPG180 (P0DOO3)
- Xanthomonas phage phiLf (Bacteriophage phi-Lf): II (Q38617)
- Xenopus laevis (African clawed frog): lig1 (P51892)
- Yarrowia lipolytica (strain CLIB 122 / E 150) (Yeast) (Candida lipolytica): LIG4 (Q6C8A3)
